myo-inositol biosynthesis

Organism: Mus musculus
Source: MouseCyc (gene list; steps from MetaCyc)

Steps:
1. D-glucopyranose 6-phosphate => 1D-myo-inositol 3-monophosphate (EC 5.5.1.4; MYO-INOSITOL-1-PHOSPHATE-SYNTHASE-RXN)
2. 1D-myo-inositol 3-monophosphate + H2O => myo-inositol + phosphate (EC 3.1.3.25; MYO-INOSITOL-1OR-4-MONOPHOSPHATASE-RXN)

Genes (4): Isyna1, Impa1, Impa2, Bpnt2

Identifier: PWY-2301
Pathway class: Cyclitol Biosynthesis
Expected taxonomic range: Eukaryota; Bacteria; Archaea
Key reactions: myo-inositol-3-phosphate monophosphatase
References: PMID 4552305, 20215587, 11544359, 10889206, 1848220, 844323, 14550537, 12220406

Summary (from the reference record of this pathway):
Inositol is the generic name for 1,2,3,4,5,6-cyclohexanehexol. Epimerization of the six hydroxyl groups results in nine stereoisomers. myo-Inositol is the physiologically most common tereoisomer and is abundantly (but not universally) distributed throughout much of the biological system.

myo-Inositol is an essential polyol in eukaryotes, where its phospholipid derivative phosphatidylinositol (PI) is an important constituent of phospholipid membranes. PI is also cleaved by phospholipase C to generate inositol phosphate (IP) and diacyglycerol, both of which are central cell signalling molecules.

In prokaryotes inositol is not as widely spread as in eukaryotes. While it is commonly found in archaebacteria, where its derivatives serve an important role in osmotic protection at high temperatures [PMID 12220406], it is absent (or present in very low amounts) from most eubacteria, with the exception of the Actinomycetales group, which includes the streptomycetes, corynebacteria and mycobacteria. In these organisms a phosphorylated inositol is an intermediate in the synthesis of a major thiol called mycothiol [PMID 11544359]. Mycothiol is important in maintaining the redox balance in the cell, in protection from oxidative stress, and in cysteine storage. In addition, the corynebacteria and mycobacteria produce several cell wall lipoglycans from PI. In these compounds the lipid moieties which are attached to the PI act as anchors in the cell envelope.

PI-containing molecules have been shown to be essential for growth of the fast-growing species Mycobacterium smegmatis, as mutants lacking PI synthase are not viable [PMID 10889206]. In most other eubacteria inositol compounds (small soluble molecules or lipids) are undetected or represent very minor components. Earlier work found that various strains of Escherichia coli, Salmonella enterica enterica serovar Typhimurium and Pseudomonas sp. did not contain any PI [PMID 4552305, 844323]. Later work discovered readily measurable amounts of PI and PI synthase in Pseudomonas syringae, Pantoea agglomerans, and Ice+ strains of Escherichia coli (these are strains that promote ice-nucleation) [PMID 1848220]. However, phosphatidylinositol in these Escherichia coli strains represents less than 0.01% of total phospholipid in the cells [PMID 1848220].

In all myo-inositol-producing organisms studied to date myo-inositol is produced via dephosphorylation of L-myo-inositol 1-phosphate, which is generated from glucose 6-phosphate in a rate-limiting step by L-myo-inositol 1-phosphate synthase (MIPS).
